One subsystem of Kluyveromyces_marxianus-GEM, a genome-scale metabolic model of Kluyveromyces marxianus: 12 reactions and 13 genes.

- D-fructose 1-phosphate <=> D-glyceraldehyde + dihydroxyacetone phosphate + 2 H+ in the cytoplasm. D-Fructose 1-phosphate D-glyceraldehyde-3-phosphate-lyase (EC 4.1.2.13), encoded by FBA1.
- L-fuculose 1-phosphate <=> (S)-lactaldehyde + dihydroxyacetone phosphate in the cytoplasm. L-Fuculose-1-phosphate lactaldehyde-lyase (EC 4.1.2.17), encoded by mug14.
- D-glucitol + NAD <=> D-fructose + H+ + NADH in the cytoplasm. D-Glucitol:NAD+ 2-oxidoreductase (EC 1.1.1.14, 1.1.1.15), encoded by XYL2.
- ATP + D-fructose => ADP + beta-D-fructose 6-phosphate + H+ in the cytoplasm. ATP:D-fructose 6-phosphotransferase (EC 2.7.1.1, 2.7.1.4), encoded by HXK1.
- D-mannose 6-phosphate <=> beta-D-fructose 6-phosphate + 2 H+ in the cytoplasm. D-mannose-6-phosphate aldose-ketose-isomerase (EC 5.3.1.8), encoded by PMI40.
- ATP + beta-D-fructose 6-phosphate => ADP + beta-D-fructose 2,6-bisphosphate + H+ in the cytoplasm. ATP:D-fructose-6-phosphate 2-phosphotransferase (EC 2.7.1.105), encoded by KLMA_50193 or PFK26 or PFK27.
- beta-D-fructose 2,6-bisphosphate + H2O => beta-D-fructose 6-phosphate + phosphate in the cytoplasm. D-Fructose-2,6-bisphosphate 2-phosphohydrolase (EC 3.1.3.46), encoded by FBP26 or KLMA_50193.
- D-mannitol + NAD <=> D-fructose + H+ + NADH in the cytoplasm. D-Mannitol:NAD+ 2-oxidoreductase (EC 1.1.1.11, 1.1.1.67), encoded by XYL2.
- ATP + D-mannose + H+ => ADP + D-mannose 6-phosphate in the cytoplasm. ATP:D-mannose 6-phosphotransferase (EC 2.7.1.1, 2.7.1.7), encoded by HXK1.
- D-mannose 6-phosphate <=> D-mannose 1-phosphate in the cytoplasm. D-Mannose 6-phosphate 1,6-phosphomutase (EC 5.4.2.8), encoded by SEC53.
- D-mannose 1-phosphate + GTP => diphosphate + GDP-alpha-D-mannose + 2 H+ in the cytoplasm. GTP:alpha-D-mannose-1-phosphate guanylyltransferase (EC 2.7.7.13), encoded by MPG1.
- GDP-alpha-D-mannose <=> GDP + H+ + mannan in the cytoplasm. GDP-alpha-D-mannose[c]<=>GDP[c]+mannan[c], encoded by ANP1 or VAN1.

Subsystem: Fructose and mannose metabolism